yybP-ykoY regulon
Shewanella woodyi ATCC 51908, RegPrecise 3

Regulator family: RF00080
Regulog: yybP-ykoY - Shewanellaceae
Regulator type: RNA regulatory element
Size: 1 genes in 1 operons
Method: comparative genomics reconstruction; positions are relative to the first gene's start codon

Regulated operons:
- COG2119. Element: CCACTACTTCAGGGG... at -228 (score 62.5). Genes: COG2119 (Swoo_3880): Predicted memrane protein, COG2119.
